YRA2 (SGD:S000001697)
Organism: Saccharomyces cerevisiae S288C
Type: Gene Ontology causal activity model

Annotated activities:
- YRA2 has RNA binding [direct assay: PMID 11390651]
- YRA2 acts in ubiquitin-dependent protein catabolic process (primary input CSE4) [genetic interaction: PMID 42956001]
- YRA2 acts in ubiquitin-dependent protein catabolic process (part of mitotic sister chromatid segregation; primary input CSE4) [mutant phenotype: PMID 42956001]
- YRA2 has ribonucleoprotein complex binding [direct assay: PMID 11390651]
Other statements:
- YRA2 (located in nucleus) [direct assay: PMID 11390651]